Glycolysis in Homo sapiens (Human)

Class: Carbohydrate degradation

Member: ADP-dependent glucokinase, gene ADPGK, UniProt Q9BRR6, EC 2.7.1.147
  D-glucose + ADP = D-glucose 6-phosphate + AMP + H(+) [RHEA:11460] PMID:22219026
  Cofactors: Mg(2+)
  Location: Secreted
  Evidence for the pathway: by sequence model

Sub-pathway: D-glyceraldehyde 3-phosphate and glycerone phosphate from D-glucose
Step 1 of 4: Hexokinase-4, gene GCK, UniProt P35557, EC 2.7.1.1
  a D-hexose + ATP => a D-hexose 6-phosphate + ADP + H(+) [RHEA:22740] PMID:11916951, PMID:15277402, PMID:17082186, PMID:18322640, PMID:19146401, PMID:25015100, PMID:8325892
  D-fructose + ATP => D-fructose 6-phosphate + ADP + H(+) [RHEA:16125] PMID:7742312
  D-glucose + ATP => D-glucose 6-phosphate + ADP + H(+) [RHEA:17825] PMID:7742312
  D-mannose + ATP => D-mannose 6-phosphate + ADP + H(+) [RHEA:11028] PMID:7742312
  Regulation: Subject to allosteric regulation (PubMed:15016359). Low glucose and high fructose-6-phosphate triggers association with the inhibitor GCKR followed by sequestration in the nucleus (PubMed:10456334).
  Location: Cytoplasm. Nucleus. Mitochondrion
  Function: Catalyzes the phosphorylation of hexose, such as D-glucose, D-fructose and D-mannose, to hexose 6-phosphate (D-glucose 6-phosphate, D-fructose 6-phosphate and D-mannose 6-phosphate, respectively) (PubMed:11916951, PubMed:15277402, PubMed:17082186, PubMed:18322640, PubMed:19146401, PubMed:25015100, PubMed:7742312, PubMed:8325892). Compared to other hexokinases, has a weak affinity for D-glucose, and is effective only when glucose is abundant (By similarity). Mainly expressed in pancreatic beta cells and the liver and constitutes a rate-limiting step in glucose metabolism in these tissues (PubMed:11916951, PubMed:15277402, PubMed:18322640, PubMed:25015100, PubMed:8325892). Since insulin secretion parallels glucose metabolism and the low glucose affinity of GCK ensures that it can change its enzymatic activity within the physiological range of glucose concentrations, GCK acts as a glucose sensor in the pancreatic beta cell (By similarity). In pancreas, plays an important role in modulating insulin secretion (By similarity). In liver, helps to facilitate the uptake and conversion of glucose by acting as an insulin-sensitive determinant of hepatic glucose usage (By similarity). Required to provide D-glucose 6-phosphate for the synthesis of glycogen (PubMed:8878425). Mediates the initial step of glycolysis by catalyzing phosphorylation of D-glucose to D-glucose 6-phosphate (PubMed:7742312).
  Evidence for the pathway: curator inference (PMID:7742312)
Step 1 of 4: Hexokinase-1, gene HK1, UniProt P19367, EC 2.7.1.1
  a D-hexose + ATP => a D-hexose 6-phosphate + ADP + H(+) [RHEA:22740] PMID:1637300, PMID:27374331
  D-fructose + ATP => D-fructose 6-phosphate + ADP + H(+) [RHEA:16125]
  D-glucose + ATP => D-glucose 6-phosphate + ADP + H(+) [RHEA:17825]
  D-mannose + ATP => D-mannose 6-phosphate + ADP + H(+) [RHEA:11028]
  D-glucosamine + ATP => D-glucosamine 6-phosphate + ADP + H(+) [RHEA:10948] PMID:27374331
  Regulation: Hexokinase is an allosteric enzyme inhibited by its product D-glucose 6-phosphate (PubMed:1637300). Hexokinase activity is inhibited by N-acetyl-D-glucosamine (PubMed:27374331).
  Location: Mitochondrion outer membrane; Peripheral membrane protein. Cytoplasm, cytosol
  Function: Catalyzes the phosphorylation of various hexoses, such as D-glucose, D-glucosamine, D-fructose, D-mannose and 2-deoxy-D-glucose, to hexose 6-phosphate (D-glucose 6-phosphate, D-glucosamine 6-phosphate, D-fructose 6-phosphate, D-mannose 6-phosphate and 2-deoxy-D-glucose 6-phosphate, respectively) (PubMed:1637300, PubMed:25316723, PubMed:27374331). Does not phosphorylate N-acetyl-D-glucosamine (PubMed:27374331). Mediates the initial step of glycolysis by catalyzing phosphorylation of D-glucose to D-glucose 6-phosphate (By similarity). Involved in innate immunity and inflammation by acting as a pattern recognition receptor for bacterial peptidoglycan (PubMed:27374331). When released in the cytosol, N-acetyl-D-glucosamine component of bacterial peptidoglycan inhibits the hexokinase activity of HK1 and causes its dissociation from mitochondrial outer membrane, thereby activating the NLRP3 inflammasome (PubMed:27374331).
  Evidence for the pathway: by similarity
Step 1 of 4: Hexokinase-2, gene HK2, UniProt P52789, EC 2.7.1.1
  a D-hexose + ATP => a D-hexose 6-phosphate + ADP + H(+) [RHEA:22740] PMID:23185017, PMID:26985301, PMID:29298880
  D-fructose + ATP => D-fructose 6-phosphate + ADP + H(+) [RHEA:16125]
  D-glucose + ATP => D-glucose 6-phosphate + ADP + H(+) [RHEA:17825] PMID:29298880
  Regulation: Hexokinase activity is specifically inhibited by 2,6-disubstituted glucosamines.
  Location: Mitochondrion outer membrane; Peripheral membrane protein. Cytoplasm, cytosol
  Function: Catalyzes the phosphorylation of hexose, such as D-glucose and D-fructose, to hexose 6-phosphate (D-glucose 6-phosphate and D-fructose 6-phosphate, respectively) (PubMed:23185017, PubMed:26985301, PubMed:29298880). Mediates the initial step of glycolysis by catalyzing phosphorylation of D-glucose to D-glucose 6-phosphate (PubMed:29298880). Plays a key role in maintaining the integrity of the outer mitochondrial membrane by preventing the release of apoptogenic molecules from the intermembrane space and subsequent apoptosis (PubMed:18350175).
  Evidence for the pathway: curator inference (PMID:29298880)
Step 1 of 4: Hexokinase-3, gene HK3, UniProt P52790, EC 2.7.1.1
  a D-hexose + ATP => a D-hexose 6-phosphate + ADP + H(+) [RHEA:22740] PMID:8717435
  D-fructose + ATP => D-fructose 6-phosphate + ADP + H(+) [RHEA:16125]
  D-glucose + ATP => D-glucose 6-phosphate + ADP + H(+) [RHEA:17825] PMID:8717435
  Regulation: Hexokinase is an allosteric enzyme inhibited by its product D-glucose 6-phosphate.
  Function: Catalyzes the phosphorylation of hexose, such as D-glucose and D-fructose, to hexose 6-phosphate (D-glucose 6-phosphate and D-fructose 6-phosphate, respectively) (PubMed:8717435). Mediates the initial step of glycolysis by catalyzing phosphorylation of D-glucose to D-glucose 6-phosphate (PubMed:8717435).
  Evidence for the pathway: curator inference (PMID:8717435)
Step 1 of 4: Hexokinase HKDC1, gene HKDC1, UniProt Q2TB90, EC 2.7.1.1
  a D-hexose + ATP => a D-hexose 6-phosphate + ADP + H(+) [RHEA:22740] PMID:30517626
  D-glucose + ATP => D-glucose 6-phosphate + ADP + H(+) [RHEA:17825] PMID:30517626
  Location: Cytoplasm. Mitochondrion membrane; Peripheral membrane protein. Photoreceptor inner segment
  Evidence for the pathway: curator inference (PMID:30517626)
Step 2 of 4: Glucose-6-phosphate isomerase, gene GPI, UniProt P06744, EC 5.3.1.9, 5.1.3.-
  alpha-D-glucose 6-phosphate <=> beta-D-fructose 6-phosphate [RHEA:11816] PMID:28803808
  alpha-D-glucose 6-phosphate <=> beta-D-glucose 6-phosphate [RHEA:16249]
  alpha-D-fructose 6-phosphate <=> beta-D-fructose 6-phosphate [RHEA:85579]
  alpha-D-mannose 6-phosphate <=> beta-D-mannose 6-phosphate [RHEA:85583]
  D-glucose 6-phosphate <=> D-mannose 6-phosphate [RHEA:85575]
  Regulation: Strongly inhibited by erythrose 4-phosphate.
  Location: Cytoplasm. Secreted
  Evidence for the pathway: experimental (PMID:28803808)
Step 3 of 4: ATP-dependent 6-phosphofructokinase, liver type, gene PFKL, UniProt P17858, EC 2.7.1.11
  beta-D-fructose 6-phosphate + ATP => beta-D-fructose 1,6-bisphosphate + ADP + H(+) [RHEA:16109] PMID:22923583
  Cofactors: Mg(2+)
  Regulation: Allosterically activated by ADP, AMP, or fructose 2,6-bisphosphate, and allosterically inhibited by ATP or citrate. GlcNAcylation by OGT overcomes allosteric regulation.
  Location: Cytoplasm
  Function: Catalyzes the phosphorylation of D-fructose 6-phosphate to fructose 1,6-bisphosphate by ATP, the first committing step of glycolysis (PubMed:22923583). Negatively regulates the phagocyte oxidative burst in response to bacterial infection by controlling cellular NADPH biosynthesis and NADPH oxidase-derived reactive oxygen species. Upon macrophage activation, drives the metabolic switch toward glycolysis, thus preventing glucose turnover that produces NADPH via pentose phosphate pathway (By similarity).
  Evidence for the pathway: by sequence model
Step 3 of 4: ATP-dependent 6-phosphofructokinase, muscle type, gene PFKM, UniProt P08237, EC 2.7.1.11
  beta-D-fructose 6-phosphate + ATP => beta-D-fructose 1,6-bisphosphate + ADP + H(+) [RHEA:16109]
  Cofactors: Mg(2+)
  Regulation: Allosterically activated by ADP, AMP, or fructose 2,6-bisphosphate, and allosterically inhibited by ATP or citrate.
  Location: Cytoplasm
  Function: Catalyzes the phosphorylation of D-fructose 6-phosphate to fructose 1,6-bisphosphate by ATP, the first committing step of glycolysis.
  Evidence for the pathway: by sequence model
Step 3 of 4: ATP-dependent 6-phosphofructokinase, platelet type, gene PFKP, UniProt Q01813, EC 2.7.1.11
  beta-D-fructose 6-phosphate + ATP => beta-D-fructose 1,6-bisphosphate + ADP + H(+) [RHEA:16109]
  Cofactors: Mg(2+)
  Regulation: Allosterically activated by ADP, AMP, or fructose 2,6-bisphosphate, and allosterically inhibited by ATP or citrate.
  Location: Cytoplasm
  Evidence for the pathway: by sequence model
Step 4 of 4: Fructose-bisphosphate aldolase A, gene ALDOA, UniProt P04075, EC 4.1.2.13
  beta-D-fructose 1,6-bisphosphate <=> D-glyceraldehyde 3-phosphate + dihydroxyacetone phosphate [RHEA:14729] PMID:14766013, PMID:2204832
  Location: Cytoplasm, myofibril, sarcomere, I band. Cytoplasm, myofibril, sarcomere, M line
Step 4 of 4: Fructose-bisphosphate aldolase B, gene ALDOB, UniProt P05062, EC 4.1.2.13
  beta-D-fructose 1,6-bisphosphate <=> D-glyceraldehyde 3-phosphate + dihydroxyacetone phosphate [RHEA:14729] PMID:10970798, PMID:12205126, PMID:20848650
  beta-D-fructose 1-phosphate <=> D-glyceraldehyde + dihydroxyacetone phosphate [RHEA:30851] PMID:10970798, PMID:12205126, PMID:20848650
  Location: Cytoplasm, cytosol. Cytoplasm, cytoskeleton, microtubule organizing center, centrosome, centriolar satellite
  Evidence for the pathway: curator inference (PMID:10970798, PMID:12205126, PMID:20848650)
Step 4 of 4: Fructose-bisphosphate aldolase C, gene ALDOC, UniProt P09972, EC 4.1.2.13
  beta-D-fructose 1,6-bisphosphate <=> D-glyceraldehyde 3-phosphate + dihydroxyacetone phosphate [RHEA:14729] PMID:15537755
  Function: Catalyzes the reversible conversion of beta-D-fructose 1,6-bisphosphate (FBP) into two triose phosphate and plays a key role in glycolysis and gluconeogenesis.

Sub-pathway: D-glyceraldehyde 3-phosphate from glycerone phosphate
Step 1 of 1: Triosephosphate isomerase, gene TPI1, UniProt P60174, EC 5.3.1.1, 4.2.3.3
  D-glyceraldehyde 3-phosphate <=> dihydroxyacetone phosphate [RHEA:18585] PMID:18562316
  dihydroxyacetone phosphate = methylglyoxal + phosphate [RHEA:17937]
  Location: Cytoplasm
  Evidence for the pathway: by sequence model

Sub-pathway: pyruvate from D-glyceraldehyde 3-phosphate
Step 1 of 5: Glyceraldehyde-3-phosphate dehydrogenase, gene GAPDH, UniProt P04406, EC 1.2.1.12, 2.6.99.-
  D-glyceraldehyde 3-phosphate + phosphate + NAD(+) <=> (2R)-3-phospho-glyceroyl phosphate + NADH + H(+) [RHEA:10300] PMID:3170585
  S-nitroso-L-cysteinyl-[GAPDH] + L-cysteinyl-[protein] => L-cysteinyl-[GAPDH] + S-nitroso-L-cysteinyl-[protein] [RHEA:66684]
  D-erythrose 4-phosphate + phosphate + NAD(+) = (2R,3R)-1,4-bisphosphoerythronate + NADH + H(+) [RHEA:86563]
  Regulation: Glyceraldehyde-3-phosphate dehydrogenase activity is inhibited by fumarate, via the formation of S-(2-succinyl)cysteine residues.
  Location: Cytoplasm, cytosol. Nucleus. Cytoplasm, perinuclear region. Membrane. Cytoplasm, cytoskeleton
Step 1 of 5: Glyceraldehyde-3-phosphate dehydrogenase, testis-specific, gene GAPDHS, UniProt O14556, EC 1.2.1.12
  D-glyceraldehyde 3-phosphate + phosphate + NAD(+) <=> (2R)-3-phospho-glyceroyl phosphate + NADH + H(+) [RHEA:10300]
  Location: Cytoplasm
  Function: Catalyzes the conversion of D-glyceraldehyde 3-phosphate (G3P) into 3-phospho-D-glyceroyl phosphate in glycolysis and the reverse reaction in gluconeogenesis (By similarity). May play an important role in regulating the switch between different pathways for energy production during spermiogenesis and in the spermatozoon. Required for sperm motility and male fertility (By similarity).
Step 2 of 5: Phosphoglycerate kinase 1, gene PGK1, UniProt P00558, EC 2.7.11.1, 2.7.2.3
  (2R)-3-phosphoglycerate + ATP <=> (2R)-3-phospho-glyceroyl phosphate + ADP [RHEA:14801] PMID:30323285, PMID:7391028
  L-seryl-[protein] + ATP = O-phospho-L-seryl-[protein] + ADP + H(+) [RHEA:17989] PMID:26942675
  Cofactors: Mg(2+)
  Regulation: Specifically inhibited by heterocyclic compound CBR-470-0.
  Location: Cytoplasm, cytosol. Mitochondrion matrix
  Function: Catalyzes one of the two ATP producing reactions in the glycolytic pathway via the reversible conversion of 1,3-diphosphoglycerate to 3-phosphoglycerate (PubMed:30323285, PubMed:7391028). Both L- and D- forms of purine and pyrimidine nucleotides can be used as substrates, but the activity is much lower on pyrimidines (PubMed:18463139). In addition to its role as a glycolytic enzyme, it seems that PGK1 acts as a polymerase alpha cofactor protein (primer recognition protein) (PubMed:2324090). Acts as a protein kinase when localized to the mitochondrion where it phosphorylates pyruvate dehydrogenase kinase PDK1 to inhibit pyruvate dehydrogenase complex activity and suppress the formation of acetyl-coenzyme A from pyruvate, and consequently inhibit oxidative phosphorylation and promote glycolysis (PubMed:26942675, PubMed:36849569). May play a role in sperm motility (PubMed:26677959).
  Evidence for the pathway: experimental (PMID:30323285, PMID:7391028)
Step 2 of 5: Phosphoglycerate kinase 2, gene PGK2, UniProt P07205, EC 2.7.2.3
  (2R)-3-phosphoglycerate + ATP <=> (2R)-3-phospho-glyceroyl phosphate + ADP [RHEA:14801]
  Cofactors: Mg(2+)
  Location: Cytoplasm
Step 4 of 5: Alpha-enolase, gene ENO1, UniProt P06733, EC 4.2.1.11
  (2R)-2-phosphoglycerate <=> phosphoenolpyruvate + H2O [RHEA:10164] PMID:1369209, PMID:29775581
  Cofactors: Mg(2+)
  Location: Cytoplasm. Cell membrane. Cytoplasm, myofibril, sarcomere, M line. [Isoform MBP-1]: Nucleus
  Evidence for the pathway: curator inference (PMID:1369209)
Step 4 of 5: Gamma-enolase, gene ENO2, UniProt P09104, EC 4.2.1.11
  (2R)-2-phosphoglycerate <=> phosphoenolpyruvate + H2O [RHEA:10164]
  Cofactors: Mg(2+)
  Location: Cytoplasm. Cell membrane
  Function: Enolase that catalyzes the conversion of 2-phosphoglycerate to phosphoenolpyruvate in glycolysis and the reverse reaction in gluconeogenesis (By similarity). Has neurotrophic and neuroprotective properties on a broad spectrum of central nervous system (CNS) neurons. Binds, in a calcium-dependent manner, to cultured neocortical neurons and promotes cell survival (By similarity).
Step 4 of 5: Beta-enolase, gene ENO3, UniProt P13929, EC 4.2.1.11
  (2R)-2-phosphoglycerate <=> phosphoenolpyruvate + H2O [RHEA:10164]
  Cofactors: Mg(2+)
  Location: Cytoplasm
  Evidence for the pathway: by similarity
Step 4 of 5: Enolase 4, gene ENO4, UniProt A6NNW6, EC 4.2.1.11
  (2R)-2-phosphoglycerate <=> phosphoenolpyruvate + H2O [RHEA:10164]
  Evidence for the pathway: by similarity
Step 5 of 5: Pyruvate kinase PKLR, gene PKLR, UniProt P30613, EC 2.7.1.40
  phosphoenolpyruvate + ADP + H(+) => pyruvate + ATP [RHEA:18157] PMID:11960989
  (S)-lactate + ATP = (2S)-2-phospholactate + ADP + H(+) [RHEA:86567] PMID:27294321
  Cofactors: Mg(2+), Mn(2+), K(+)
  Regulation: Allosterically activated by fructose 1,6-bisphosphate.
  Evidence for the pathway: experimental (PMID:11960989)
Step 5 of 5: Pyruvate kinase PKM, gene PKM, UniProt P14618, EC 2.7.1.40, 2.7.11.1, 2.7.10.2
  phosphoenolpyruvate + ADP + H(+) => pyruvate + ATP [RHEA:18157] PMID:15996096, PMID:1854723, PMID:20847263
  L-tyrosyl-[protein] + ATP => O-phospho-L-tyrosyl-[protein] + ADP + H(+) [RHEA:10596] PMID:22306293, PMID:24120661
  L-threonyl-[protein] + ATP => O-phospho-L-threonyl-[protein] + ADP + H(+) [RHEA:46608] PMID:22901803, PMID:24120661
  pyruvate + ATP = phosphoenolpyruvate + ADP + H(+) [RHEA:18157] PMID:20847263
  Cofactors: Mg(2+), K(+)
  Regulation: [Isoform M2]: Isoform M2 is allosterically activated by D-fructose 1,6-bisphosphate (FBP) (PubMed:15996096, PubMed:18337815, PubMed:1854723, PubMed:2813362). Inhibited by oxalate and 3,3',5-triiodo-L-thyronine (T3) (PubMed:15996096). The activity of the tetrameric form is inhibited by PML (PubMed:18298799). Selective binding to tyrosine-phosphorylated peptides releases the allosteric activator FBP, leading to inhibition of PKM enzymatic activity, this diverts glucose metabolites from energy production to anabolic processes when cells are stimulated by certain growth factors (PubMed:18337815). Glycolytic flux are highly dependent on de novo biosynthesis of serine and glycine, and serine is a natural ligand and allosteric activator of isoform M2 (PubMed:23064226). Acetylation at Lys-433 promotes its translocation into the nucleus and homodimerization, promoting the protein kinase activity (PubMed:24120661).
  Regulation: [Isoform M1]: Has high pyruvate kinase activity by itself and does not require allosteric activation by D-fructose 1,6-bisphosphate (FBP) for activity.
  Location: [Isoform M2]: Cytoplasm. Nucleus. [Isoform M1]: Cytoplasm
  Evidence for the pathway: experimental (PMID:15996096, PMID:1854723)
